Slc19a2
Organism: Mus musculus
Protein name: Thiamine transporter 1

Ligands in cell-cell communication lists:
Thiamine: listed by MEBOCOST; metabolite transporter; PMID 28284395, 32498429